MNXR184521: trimethyllysine dioxygenase

Reaction: 2-oxoglutarate (MNXM1368744) + N(6),N(6),N(6)-trimethyl-L-lysine (MNXM1486) + O2 (MNXM735438) = CO2 (MNXM13) + succinate (MNXM25)
Not balanced or not checked.
EC numbers: 1.14.11.8 (trimethyllysine dioxygenase)

The same reaction in each source database:
- ModelSEED rxn42278: O2 + 2-Oxoglutarate + N6,N6,N6-Trimethyl-L-lysine = CO2 + Succinate
